PKD1L2 (Homo sapiens): relations recorded in Comparative Toxicogenomics Database
This database curates links between chemicals and genes. Its gene-to-gene pairs are inferred by rule, often only because both genes are linked to the same chemical, so the cited papers may not show a direct effect.

PKD1L2 has its expression controlled by INS [PMID 28628672]; NOG [PMID 27188386].
PKD1L2 is affected by 17beta-estradiol [PMID 31614463]; 2-palmitoylglycerol [PMID 37199045]; 3-isobutyl-1-methyl-7H-xanthine [PMID 28628672]; 5-aza-2'-deoxycytidine [PMID 23300844]; Aflatoxin B2 alpha [PMID 30157460]; BKM120 [PMID 36139627]; CGP 52608 [PMID 28238834]; N(alpha)-methyl-L-tryptophan [PMID 31054353]; O-methyleugenol [PMID 32234424]; acrylamide [PMID 32763439]; aflatoxin B1 [PMID 30157460]; benzo[a]pyrene [PMID 22300585, 27901495, 30157460, 32234424]; benzo[e]pyrene [PMID 30157460]; bisphenol A [PMID 27685785, 28628672, 31601247]; bisphenol F [PMID 28628672]; butanal [PMID 26079696]; cadmium atom [PMID 35301059]; cisplatin [PMID 23300844, 27392435]; dexamethasone [PMID 28628672]; dicrotophos [PMID 28302478]; dorsomorphin [PMID 27188386]; ethyl methanesulfonate [PMID 23649840]; formaldehyde [PMID 23649840]; fulvestrant [PMID 31601247]; indometacin [PMID 28628672].
PKD1L2 is affected by mercury dibromide [PMID 26272509, 27188386]; methapyrilene [PMID 30157460]; methyl methanesulfonate [PMID 23649840]; p-chloromercuribenzoic acid [PMID 26272509, 27188386]; pentanal [PMID 26079696]; phenylmercury acetate [PMID 27188386]; silicon dioxide [PMID 25895662]; sodium arsenite [PMID 34032870]; sotorasib [PMID 36139627]; trametinib [PMID 36139627]; urethane [PMID 28818685]; valproic acid [PMID 24383497, 29154799].
PKD1L2 is in a complex with RORA.